Pathway: heparin biosynthesis
Organism: Bos taurus (Bovine)

Class: Glycan metabolism

Member: D-glucuronyl C5-epimerase, gene GLCE, UniProt O18756, EC 5.1.3.17
  [heparosan-N-sulfate](n) = [heparan-N-sulfate](n) [RHEA:20197] PMID:10727403
  Location: Golgi apparatus membrane; Single-pass type II membrane protein
  Evidence for the pathway: curator inference (PMID:10727403)
Member: Bifunctional heparan sulfate N-deacetylase/N-sulfotransferase 2, gene NDST2, UniProt O97583, EC 3.5.1.-, 2.8.2.8
  alpha-D-glucosaminyl-[heparan sulfate](n) + 3'-phosphoadenylyl sulfate => N-sulfo-alpha-D-glucosaminyl-[heparan sulfate](n) + adenosine 3',5'-bisphosphate + 2 H(+) [RHEA:21980] PMID:9712870
  N-acetyl-alpha-D-glucosaminyl-[heparan sulfate](n) + H2O => alpha-D-glucosaminyl-[heparan sulfate](n) + acetate [RHEA:70587] PMID:9712870
  Location: Golgi apparatus membrane; Single-pass type II membrane protein
  Function: Essential bifunctional enzyme that catalyzes both the N-deacetylation and the N-sulfation of glucosamine (GlcNAc) of the glycosaminoglycan in heparan sulfate (PubMed:9712870). Modifies the GlcNAc-GlcA disaccharide repeating sugar backbone to make N-sulfated heparosan, a prerequisite substrate for later modifications in heparin biosynthesis (By similarity). Plays a role in determining the extent and pattern of sulfation of heparan sulfate (By similarity). Required for the exosomal release of SDCBP, CD63 and syndecan (By similarity). Essential for the biosynthesis of sulfated heparin in mast cells, thereby enabling proper secretory granule formation and storage of mast-cell proteases (By similarity).
